IL12 signaling mediated by STAT4

Organism: Homo sapiens
Source: NCI-Nature Pathway Interaction Database il12_stat4pathway

Outcomes:
- apoptosis: negative regulators: IFN-gamma (IFNG)
- T-helper 2 cell differentiation: negative regulators: STAT4 (dimer) {active, form 2}
- T-helper 1 cell differentiation: activators (+): STAT4 (dimer) {active, form 2}
- natural killer cell mediated cytotoxicity: activators (+): STAT4 (dimer) {active, form 2}
- negative regulation of transcription: activators (+): STAT4 (dimer)/PIASxBeta {inactive}

Steps (the source gives no order; links and order are inferred where one step's product is used by another):

Step 1: Gene expression
Product: IL18Rbeta (IL18RAP)
Compartment: integral to membrane
Activators (+): STAT4 (dimer) {active, form 2} [nucleus]
Where:
  STAT4 (dimer) {active, form 2} = complex of 2 STAT4 {O4'-phospho-L-tyrosine at 693, O-phospho-L-serine at 721}
PMID: 11466347
Leads to: step 3

Step 2: Gene expression
Product: IL18R1
Compartment: integral to membrane
Activators (+): STAT4 (dimer) {active, form 2} [nucleus]
PMID: 11466347
Leads to: step 3

Step 3: Complex assembly
IL18Rbeta (IL18RAP) + IL18R1 -> IL18R
Compartment: integral to membrane
Where:
  IL18R = complex of IL18Rbeta (IL18RAP), IL18R1
PMID: 11046021
Leads to: step 4

Step 4: Complex assembly
IL18 + IL18R [integral to membrane] -> IL18/IL18R {active}
Where:
  IL18/IL18R {active} = complex of IL18, IL18Rbeta (IL18RAP), IL18R1
PMID: 9325300
Leads to: step 9, step 5

Step 5
JNK1-2 -> JNK1-2-active (MAPK8) {active}
Enzyme or catalyst: IL18/IL18R {active}
Where:
  JNK1-2 = any of Jnk1 (MAPK8), JNK2 (MAPK9)
  JNK1-2-active (MAPK8) {active} = any of Jnk1 (MAPK8) {active, O-phospho-L-threonine at 183, O4'-phospho-L-tyrosine at 185}, JNK2 (MAPK9) {active, O-phospho-L-threonine at 183, O4'-phospho-L-tyrosine at 185}
PMID: 11801649
Leads to: step 6

Step 6
Jun -> Jun {active, O-phospho-L-serine at 63, O-phospho-L-serine at 73}
Compartment: nucleus
Enzyme or catalyst: JNK1-2-active (MAPK8) {active}
PMID: 11801649
Leads to: step 7

Step 7: Complex assembly
Jun {active, O-phospho-L-serine at 63, O-phospho-L-serine at 73} + STAT4 (dimer) {active, form 2} -> STAT4 (dimer)/JUN {active}
Compartment: nucleus
Where:
  STAT4 (dimer)/JUN {active} = complex of Jun {O-phospho-L-serine at 63, O-phospho-L-serine at 73}, 2 STAT4 {O4'-phospho-L-tyrosine at 693, O-phospho-L-serine at 721}
PMID: 11801649
Leads to: step 8

Step 8: Gene expression
Product: IFN-gamma (IFNG)
Compartment: extracellular region
Activators (+): T-bet (TBX21) | STAT4 (dimer)/JUN {active} [nucleus]
PMID: 11786644, 11801649, 9558063

Step 9: Gene expression
Product: IL13
Activators (+): STAT4 (dimer) {active, form 2} [nucleus] | IL18/IL18R {active}
PMID: 15728489

Step 10: Complex assembly
STAT4 (dimer) {active, form 2} [nucleus] + JUN/Cbp -> STAT4 (dimer)/JUN/Cbp {active} [nucleus]
Where:
  JUN/Cbp = complex of CBP (CREBBP), Jun
  STAT4 (dimer)/JUN/Cbp {active} = complex of CBP (CREBBP), 2 STAT4 {O4'-phospho-L-tyrosine at 693, O-phospho-L-serine at 721}, Jun
PMID: 14660657
Leads to: step 11

Step 11: Gene expression
Product: IL2R alpha (IL2RA)
Compartment: integral to membrane
Activators (+): STAT4 (dimer)/JUN/Cbp {active} [nucleus]
PMID: 14660657

Step 12: Complex assembly
PIASxBeta (PIAS2) + STAT4 (dimer) {active, form 2} [nucleus] -> STAT4 (dimer)/PIASxBeta {inactive} [nucleus]
Where:
  STAT4 (dimer)/PIASxBeta {inactive} = complex of PIASxBeta (PIAS2), 2 STAT4 {O4'-phospho-L-tyrosine at 693, O-phospho-L-serine at 721}
PMID: 12716907
Leads to: negative regulation of transcription

Step 13: Gene expression
Product: IL2
Compartment: extracellular region
Activators (+): the process T-helper 1 cell differentiation | JUN/FOS/NFAT1-c-4 {active} [nucleus]
Negative regulators: STAT4 (dimer) {active, form 2} [nucleus]
Where:
  JUN/FOS/NFAT1-c-4 {active} = complex of Fos {O-phospho-L-serine, O-phospho-L-threonine}, NFAT1-c-4 (NFATC2) {active}, Jun {O-phospho-L-serine at 63, O-phospho-L-serine at 73}
PMID: 16365415
Leads to: step 14

Step 14: Gene expression
Product: IFN-gamma (IFNG)
Compartment: extracellular region
Activators (+): IL2 | T-bet (TBX21) | STAT4 (dimer) {active, form 2} [nucleus]
Negative regulators: TGFB1
PMID: 7737303, 11786644, 11207258, 10946290, 2504877, 12213961, 8700209

Step 15: Gene expression
Product: IFN-gamma (IFNG)
Compartment: extracellular region
Activators (+): STAT3 (dimer) {active, form 1} | T-bet (TBX21) | STAT4 (dimer) {active, form 2} [nucleus]
Where:
  STAT3 (dimer) {active, form 1} = complex of 2 STAT3 {O4'-phospho-L-tyrosine at 705, O-phospho-L-serine at 727}
PMID: 11786644, 15522880

Step 16: Gene expression
Product: IFN-gamma (IFNG)
Compartment: extracellular region
Activators (+): STAT4 (dimer) {active, form 2} [nucleus] | TCR/CD3/MHC II/CD4 {active} [integral to membrane] | T-bet (TBX21)
Negative regulators: Calcineurin A alpha-beta B1
Where:
  Calcineurin A alpha-beta B1 = any of Calcineurin A alpha B1, Calcineurin A beta B1
  TCR/CD3/MHC II/CD4 {active} = complex of MHC II alpha (HLA-DRA), 2 TCRz (CD247), 2 CD3E, CD4, peptide, TCR-alpha (TRAC), CD3D, CD3G, TCR-beta (TRBC1), MHC II beta
PMID: 11786644, 16641133

Step 17: Gene expression
Product: ERM (ETV5)
Activators (+): the process T-helper 1 cell lineage commitment | STAT4 (dimer) {active, form 2} [nucleus]
PMID: 10097133

Step 18: Gene expression
Product: IRF1
Activators (+): STAT4 (dimer) {active, form 2} [nucleus]
PMID: 10037767, 10358173

Step 19: Gene expression
Product: IFN-gamma (IFNG)
Compartment: extracellular region
Activators (+): the process natural killer cell activation | T-bet (TBX21) | STAT4 (dimer) {active, form 2} [nucleus] | B7 family/CD28 {active, form 2} [integral to membrane]
Where:
  B7 family/CD28 {active, form 2} = complex of B7 family, 2 CD28 {O4'-phospho-L-tyrosine at 191, O4'-phospho-L-tyrosine at 206, O4'-phospho-L-tyrosine at 209, O4'-phospho-L-tyrosine at 218}
  B7 family = any of CD80, CD86
PMID: 11786644, 12213961, 10229825, 8700209

Step 20: Gene expression
Product: Perforin 1 (PRF1)
Activators (+): the process natural killer cell activation | STAT4 (dimer) {active, form 2} [nucleus]
PMID: 12372421

Members (33): CD247, CD28, CD3D, CD3E, CD3G, CD4, CD80, CD86, CREBBP, ETV5, FOS, HLA-DRA, IFNG, IL13, IL18, IL18R1, IL18RAP, IL2, IL2RA, IRF1, JUN, MAPK8, MAPK9, NFATC2, P04229, PIAS2, PRF1, STAT3, STAT4, TBX21, TGFB1, TRAC, TRBC1